TSC1 binding to lysosomal PIPs is required for TSC complex translocation and mTORC1 regulation.
Source: Biofactoid, through Pathway Commons. Organism: Homo sapiens.
Genes (6): CRTC1, PI3, PIKFYVE, TBC1D7, TSC1, TSC2
Small molecules (1): GTP
Pathway Commons derived these pairs by rule from the database's reactions. Any PMIDs belong to those reactions, and may not test the pair.

Network:
- GTP affects CRTC1.
- PIKFYVE controls phosphorylation of PI3.
- Found in complexes with one another: TBC1D7, TSC1, TSC2 [PMID 14651849, 14681455, 15780592, 15972957, 22795129, 24529379 and 2 more].